Curated chemical-gene interactions, Comparative Toxicogenomics Database
Organism: Canis lupus familiaris

Effects on cell and tissue processes:
- the compound results in increased vasodilation, in Blood Vessels (PMID 1037267)

Compound: Cinnarizine (MeSH D002936)
